RON (macrophage stimulating 1 receptor)
Homo sapiens, Phospho.ELM

Substrates and sites (1):
- MST1R (macrophage stimulating 1 receptor): Y1238 GLARDILDREYYSVQQHRHAR; Y1239 LARDILDREYYSVQQHRHARL; Y1353 QIVSALLGDHYVQLPATYMNL; Y1360 GDHYVQLPATYMNLGPSTSHE; PMID 10871856
